MNXR196219: UDP-glucuronate:betanin beta-D-glucuronosyltransferase

Reaction: UDP (MNXM1102128) + Amaranthin (MNXM1371746) + H(+) (MNXM1) = UDP-alpha-D-glucuronate (MNXM1104890) + Betanin (MNXM1371652)
Mass and charge balanced.
EC numbers: 2.4.1.-

The same reaction in each source database:
- ModelSEED rxn13970 (UDP-glucuronate:betanin beta-D-glucuronosyltransferase; R08824): UDPglucuronate + Betanin = UDP + Amaranthin
